S-(methylmercury)-L-cysteinylglycine (cpd35168) in ModelSEED biochemistry

formula C6H12HgN2O3S, charge 0, mass 392.822; SMILES [CH3][Hg][S]C[C@H]([NH3+])C(=O)NCC(=O)[O-]; InChIKey FQFCCDWYSODBFN-QTNFYWBSSA-N

MetaCyc CPD-21195

Formed in:
- H2O + methylmercury-S-glutatione <=> L-Glutamate + S-(methylmercury)-L-cysteinylglycine (rxn48249)
Consumed in:
- H2O + S-(methylmercury)-L-cysteinylglycine <=> Glycine + S-(methylmercury)-L-cysteine (rxn46539)